Reaction: adenosine(2142) in 25S rRNA (MNXM1090207) + S-adenosyl-L-methionine (MNXM1363767) = N(1)-methyladenosine(2142) in 25S rRNA (MNXM1090208) + S-adenosyl-L-homocysteine (MNXM1102167)
Not balanced or not checked.
Compounds:
- adenosine(2142) in 25S rRNA (MNXM1090207; rheaG:10691)
- S-adenosyl-L-methionine (MNXM1363767; chebi:59789), C15H23N6O5S, charge 1, SMILES C[S+](CC[C@H]([NH3+])C(=O)[O-])C[C@H]1O[C@@H](N2C=NC3=C2N=CN=C3N)[C@H](O)[C@@H]1O
- N(1)-methyladenosine(2142) in 25S rRNA (MNXM1090208; rheaG:10692)
- S-adenosyl-L-homocysteine (MNXM1102167; chebi:57856), C14H20N6O5S, charge 0, SMILES NC1=NC=NC2=C1N=CN2[C@@H]1O[C@H](CSCC[C@H]([NH3+])C(=O)[O-])[C@@H](O)[C@H]1O

The same reaction in each source database:
- Rhea: adenosine(2142) in 25S rRNA + S-adenosyl-L-methionine = N(1)-methyladenosine(2142) in 25S rRNA + S-adenosyl-L-homocysteine + H(+)

Names: 25S rRNA (adenine(2142)-N(1))-methyltransferase
EC numbers: 2.1.1.286 (25S rRNA (adenine(2142)-N(1))-methyltransferase)
Source identifiers: Rhea 43784
MetaNetX MNXR168401
